# Early macropinosomes
Type: phenotype
Organism: Homo sapiens
Identifier: SIGNOR-PH228

Curated causal relations that act on it:
1. Macropinosomes formation (phenotype) up-regulates Early macropinosomes (phenotype).
  Evidence (PMID 33722976; Homo sapiens): Completion of macropinosome formation requires membrane fusion and is followed by maturation of the resulting vacuole, which proceeds to merge with endosomes and, ultimately, lysosomes.
2. RAB21 (Ras-related protein Rab-21) up-regulates Early macropinosomes (phenotype) by binding (indirect).
  Evidence (PMID 19693279; Homo sapiens): It was demonstrated that wild-type Rab21 was transiently associated with macropinosomes. Rab21 was recruited to the macropinosomes after a decrease in PI(4,5)P(2) and PI(3,4,5)P(3) levels. Although Rab21 was largely colocalized with Rab5, the recruitment of Rab21 to the macropinosomes lagged a minute behind that of Rab5, and preceded that of Rab7.
3. 1-phosphatidyl-1D-myo-inositol 4,5-bisphosphate (small molecule) down-regulates Early macropinosomes (phenotype).
  Evidence (PMID 33722976; Homo sapiens): We report that Rab5 acts at the plasma membrane, downstream of ruffling, to promote macropinosome sealing and scission. Rab5 is recruited to plasmalemmal circular ruffles before macropinosome closure. The mammalian 5-phosphatases Inpp5b and OCRL, which can degrade PtdIns(4,5)P2, are both Rab5-associating effectors implicated in endocytosis and macropinocytosis. These observations raised the possibility that PtdIns(4,5)P2 depletion is in fact required for the completion of macropinocytosis or to prevent macropinosome back-fusion with the plasmalemma.